Ortholog: transmembrane protein 70, mitochondrial
KEGG ortholog K17966
Symbol: TMEM70

[Diseases]
  ATP synthase deficiency (H01369)
  Secondary hyperammonemia (H01400)

[Functional classification]
  KEGG Orthology (KO) > Brite Hierarchies > Protein families: genetic information processing > Mitochondrial biogenesis
  KEGG Orthology (KO) > Brite Hierarchies > Protein families: signaling and cellular processes > Transporters
  Mitochondrial biogenesis > Mitochondrial quality control factors > Mitochondrial respiratory chain complex assembly factors > Complex-V assembly factors
  Transporters > Other transporters > Accessory factors involved in transport

[Genes in model organisms]
  Homo sapiens (human): TMEM70
  Mus musculus (house mouse): Tmem70
  Drosophila melanogaster (fruit fly): CG7506
  Caenorhabditis elegans (nematode): F32D8.5
  Arabidopsis thaliana (thale cress): AT2G35790
  Rattus norvegicus (rat): Tmem70
  Danio rerio (zebrafish): tmem70
  Schizosaccharomyces pombe (fission yeast): SPOM_SPAC1834.10C
  Oryza sativa japonica (Japanese rice): 4334820

[Cross-references]
  TC: 8.A.96.1

[References]
  Hejzlarova K et al. Expression and processing of the TMEM70 protein. Biochim Biophys Acta 1807:144-9 (2011) doi:10.1016/j.bbabio.2010.10.005
